Trichloroethene + 2 H+ <=> trans-1,2-Dichloroethene + Hydrochloric acid
KEGG reaction R05500

Equation
Trichloroethene + 2 H+ <=> trans-1,2-Dichloroethene + Hydrochloric acid

Compounds
H+ (C00080, H)
Hydrochloric acid (C01327, HCl)
Trichloroethene (C06790, C2HCl3)
trans-1,2-Dichloroethene (C06791, C2H2Cl2)

Substrate-product pairs
Trichloroethene / trans-1,2-Dichloroethene (RC01398)

Pathways
Chloroalkane and chloroalkene degradation (map00625)
Metabolic pathways (map01100)
Microbial metabolism in diverse environments (map01120)

Enzymes
1.97.1.9 selenate reductase (cytochrome c) (EC 1.21.99.5)

Orthologs
tetrachloroethene reductive dehalogenase (pceA, K21647)
tetrachloroethene reductive dehalogenase membrane anchor (pceB, K21648)

Comment
trichloroethene reductive dehalogenase
